Pathway figure: Hesperidin Protects SH−SY5Y Neuronal Cells against High Glucose−Induced Apoptosis via Regulation of MAPK Signaling
Paper: Hesperidin Protects SH−SY5Y Neuronal Cells against High Glucose−Induced Apoptosis via Regulation of MAPK Signaling. Chaemoon Lim, et al. Antioxidants (Basel). 2022 Sep;11(9):1707. PMC9495902, F6
Text mining of the figure suggests these Homo sapiens genes: EPHB2, MAPK1, MAPK3, MAPK8, MAPK9, MAPK10, BCL2, BAX, CHMP2A

Caption: Schematic diagram of hesperidin’s protective effects against high glucose−induced SH−SY5Y neuronal cell death. Glucose−induced ROS in neuronal cells cause DNA damage and ER stress, in turn triggering apoptosis. However, hesperidin suppresses ROS levels and protects cells from apoptosis through inhibition of the MAPK signaling pathway.
